RHEA:22848: (3S)-hydroxyoctanedioyl-CoA + NAD(+) = 3-oxooctanedioyl-CoA + NADH + H(+)

Left side:
- (3S)-hydroxyoctanedioyl-CoA [(S)-3-hydroxyoctanedioyl-CoA(5−)]: CHEBI:76333; formula C29H43N7O20P3S, charge -5; SMILES CC(C)(COP(=O)([O-])OP(=O)([O-])OC[C@H]1O[C@@H](n2cnc3c(N)ncnc32)[C@H](O)[C@@H]1OP(=O)([O-])[O-])[C@@H](O)C(=O)NCCC(=O)NCCSC(=O)C[C@@H](O)CCCCC(=O)[O-]
- NAD(+) [NAD(1−)]: CHEBI:57540; formula C21H26N7O14P2, charge -1; SMILES NC(=O)c1ccc[n+]([C@@H]2O[C@H](COP(=O)([O-])OP(=O)([O-])OC[C@H]3O[C@@H](n4cnc5c(N)ncnc54)[C@H](O)[C@@H]3O)[C@@H](O)[C@H]2O)c1
Right side:
- 3-oxooctanedioyl-CoA [3-oxooctanedioyl-CoA(5−)]: CHEBI:76335; formula C29H41N7O20P3S, charge -5; SMILES CC(C)(COP(=O)([O-])OP(=O)([O-])OC[C@H]1O[C@@H](n2cnc3c(N)ncnc32)[C@H](O)[C@@H]1OP(=O)([O-])[O-])[C@@H](O)C(=O)NCCC(=O)NCCSC(=O)CC(=O)CCCCC(=O)[O-]
- NADH [NADH(2−)]: CHEBI:57945; formula C21H27N7O14P2, charge -2; SMILES NC(=O)C1=CN([C@@H]2O[C@H](COP(=O)([O-])OP(=O)([O-])OC[C@H]3O[C@@H](n4cnc5c(N)ncnc54)[C@H](O)[C@@H]3O)[C@@H](O)[C@H]2O)C=CC1
- H(+) [hydron]: CHEBI:15378; formula H, charge 1; SMILES [H+]
Reaction SMILES (left to right): CC(C)(COP(=O)([O-])OP(=O)([O-])OC[C@H]1O[C@@H](N2C=NC3=C2N=CN=C3N)[C@H](O)[C@@H]1OP(=O)([O-])[O-])[C@@H](O)C(=O)NCCC(=O)NCCSC(=O)C[C@@H](O)CCCCC(=O)[O-].NC(=O)C1=CC=C[N+]([C@@H]2O[C@H](COP(=O)([O-])OP(=O)([O-])OC[C@H]3O[C@@H](N4C=NC5=C4N=CN=C5N)[C@H](O)[C@@H]3O)[C@@H](O)[C@H]2O)=C1>>CC(C)(COP(=O)([O-])OP(=O)([O-])OC[C@H]1O[C@@H](N2C=NC3=C2N=CN=C3N)[C@H](O)[C@@H]1OP(=O)([O-])[O-])[C@@H](O)C(=O)NCCC(=O)NCCSC(=O)CC(=O)CCCCC(=O)[O-].NC(=O)C1=CN([C@@H]2O[C@H](COP(=O)([O-])OP(=O)([O-])OC[C@H]3O[C@@H](N4C=NC5=C4N=CN=C5N)[C@H](O)[C@@H]3O)[C@@H](O)[C@H]2O)C=CC1.[H+]
Status: approved, chemically balanced.

Enzymes curated in Swiss-Prot (1 proteins, 1 organisms):
- Mus musculus (Mouse): Ehhadh, Peroxisomal bifunctional enzyme (Q9DBM2; physiological direction left-to-right; experimental; PMID:17442273, PMID:24075987)

Literature: PMID:17442273, PMID:24075987
